A compound

## Properties
Formula: C15H18O4
Exact mass: 262.1205
Mol weight: 262.30

## Classification
Phytochemical compounds > Terpenoids > Sesquiterpenoids (C15) > Others

Name of this compound: Microhelenin A
KEGG compound C09508

## Cross-references
CAS: 61490-63-9
PubChem: 11699
ChEBI: 6926
KNApSAcK: C00003329
J-GLOBAL: J18.326A
